mt-Tt (MGI:MGI:102473)
Organism: Mus musculus
Type: Gene Ontology causal activity model

Annotated activities:
- mt-Tt acts causally upstream of or within translational elongation [author statement supported by traceable reference: PMID 7332926]
- mt-Tt has triplet codon-amino acid adaptor activity [sequence similarity: PMID 7332926]
Other statements:
- mt-Tt (located in mitochondrion) [author statement supported by traceable reference: PMID 7332926]